MNXR167174: very-long-chain 3-oxoacyl-CoA synthase

Reaction: hexacosanoyl-CoA (MNXM1103880) + malonyl-CoA (MNXM1106093) + H(+) (MNXM1) = CO2 (MNXM13) + 3-oxooctacosanyol-CoA (MNXM146107) + CoA (MNXM727276)
Mass and charge balanced.
EC numbers: 2.3.1.199 (very-long-chain 3-oxoacyl-CoA synthase)

The same reaction in each source database:
- MetaCyc RXN-20332: malonyl-CoA + cerotoyl-CoA + H+ => 3-oxooctacosanoyl-CoA + CO2 + coenzyme A
- Rhea 36519: hexacosanoyl-CoA + malonyl-CoA + H(+) = 3-oxooctacosanyol-CoA + CO2 + CoA
